A lipid-related gene of Arabidopsis thaliana (LIPID MAPS Proteome Database).

EC Number: 3.1.1.-
Similarity: Belongs to the 'GDSL' lipolytic enzyme family. {ECO:0000305}.
Subcellular Location: Secreted {ECO:0000305}.
BioCyc pathways: triacylglycerol degradation
GO function: hydrolase activity, acting on ester bonds (IEA)
GO process: lipid catabolic process (IEA)
GO component: extracellular region (IEA)
Domains: Lipase, GDSL

Name of this entry: AT1G71691, GDSL esterase/lipase (Arabidopsis thaliana).